# 7-methylxanthine demethylase
KEGG ortholog K21724
Symbol: ndmC
EC: 1.14.13.128

Reactions catalysed:
  7-Methylxanthine + NADH + H+ + Oxygen <=> Xanthine + NAD+ + Formaldehyde + H2O (R07965)
  7-Methylxanthine + NADPH + H+ + Oxygen <=> Xanthine + NADP+ + Formaldehyde + H2O (R07966)

Pathways:
  Caffeine metabolism (map00232)
  Metabolic pathways (map01100)
  Biosynthesis of secondary metabolites (map01110)
  Microbial metabolism in diverse environments (map01120)

Modules:
  Caffeine degradation, caffeine => xanthine (M00915)

Functional classification:
  Enzymes > 1. Oxidoreductases > 1.14  Acting on paired donors, with incorporation or reduction of molecular oxygen > 1.14.13  With NADH or NADPH as one donor, and incorporation of one atom of oxygen into the other donor > 1.14.13.128  7-methylxanthine demethylase

Cross-references:
  COG: COG4638

References:
  Summers RM et al. Novel, highly specific N-demethylases enable bacteria to live on caffeine and related purine alkaloids. J Bacteriol 194:2041-9 (2012) doi:10.1128/JB.06637-11
